ABTB3 (Homo sapiens): relations recorded in Comparative Toxicogenomics Database
Pathway Commons computed the links between genes from records about chemicals. Many just mean that two genes share a chemical or a treatment in the cited papers.

ABTB3 has its expression controlled by NOG [PMID 27188386]; TP73.
ABTB3 is affected by 2,3,7,8-tetrachlorodibenzodioxine [PMID 20106945, 21215274, 21632981, 32109520]; 2-methylcholine [PMID 21179406]; Arsenic [PMID 25304211]; N(alpha)-methyl-L-tryptophan [PMID 31054353]; Nicotine [PMID 21955143, 23825647]; aflatoxin B1 [PMID 20106945, 30157460]; all-trans-retinoic acid [PMID 20488242, 21934132, 23724009]; aristolochic acid A [PMID 33212167]; benzene [PMID 19162166]; benzo[a]pyrene [PMID 20106945, 21632981, 22316170, 26238291, 27901495]; benzo[a]pyrene diol epoxide I [PMID 20382639, 26238291]; benzo[e]pyrene [PMID 30157460]; bis(2-ethylhexyl) phthalate [PMID 31163220]; butanal [PMID 26079696]; cadmium dichloride [PMID 26314618]; carbamazepine [PMID 25979313]; cisplatin [PMID 27392435, 27594783]; cyclosporin A [PMID 25562108]; dorsomorphin [PMID 27188386]; leflunomide [PMID 24136188, 28988120]; methapyrilene [PMID 30157460]; quercetin [PMID 21632981]; rotenone [PMID 29955902]; silicon dioxide [PMID 23806026]; sirolimus [PMID 21245298].
ABTB3 is affected by sodium arsenite [PMID 28589171]; sunitinib [PMID 31533062]; temozolomide [PMID 31758290]; thimerosal [PMID 27188386]; trichostatin A [PMID 24935251, 26272509, 27188386]; triclosan [PMID 30510588]; tris(2-butoxyethyl) phosphate [PMID 29024780]; valproic acid [PMID 23179753, 25192806, 25979313, 26272509, 27188386, 28001369]; vorinostat [PMID 26272509, 27188386]; zoledronic acid [PMID 24714768].